MNXR129903: thioredoxin-disulfide reductase (NADPH)

Reaction: 2,5-Diaziridinyl-3-(hydroxymethyl)-6-methyl-1,4-benzoquinone + 2 NADPH = 2,5-Diaziridinyl-3-(hydroxymethyl)-6-methyl-hydroquinone + 2 NADP(+)
Not balanced or not checked.
Compounds:
- 2,5-Diaziridinyl-3-(hydroxymethyl)-6-methyl-1,4-benzoquinone (MNXM165637; sabiorkM:25596), C12H14N2O3, charge 0, SMILES CC1=C(N2CC2)C(=O)C(CO)=C(N2CC2)C1=O
- NADPH (MNXM738702; chebi:57783), C21H26N7O17P3, charge -4, SMILES NC(=O)C1=CN([C@@H]2O[C@H](COP(=O)([O-])OP(=O)([O-])OC[C@H]3O[C@@H](N4C=NC5=C4N=CN=C5N)[C@H](OP(=O)([O-])[O-])[C@@H]3O)[C@@H](O)[C@H]2O)C=CC1
- 2,5-Diaziridinyl-3-(hydroxymethyl)-6-methyl-hydroquinone (MNXM165638; sabiorkM:25559), C12H16N2O3, charge 0, SMILES CC1=C(N2CC2)C(O)=C(CO)C(N2CC2)=C1O
- NADP(+) (MNXM5; chebi:58349), C21H25N7O17P3, charge -3, SMILES NC(=O)C1=CC=C[N+]([C@@H]2O[C@H](COP(=O)([O-])OP(=O)([O-])OC[C@H]3O[C@@H](N4C=NC5=C4N=CN=C5N)[C@H](OP(=O)([O-])[O-])[C@@H]3O)[C@@H](O)[C@H]2O)=C1
EC numbers: 1.8.1.9 (thioredoxin-disulfide reductase (NADPH))

The same reaction in each source database:
- SABIO-RK 10637: 2 H+ + 2 NADPH + 2,5-Diaziridinyl-3-(hydroxymethyl)-6-methyl-1,4-benzoquinone = 2 NADP+ + 2,5-Diaziridinyl-3-(hydroxymethyl)-6-methyl-hydroquinone
